Curated chemical-gene interactions, Comparative Toxicogenomics Database
Organism: Homo sapiens

The compound results in increased expression of protein:
- LRP1, TNFRSF10A, TNFRSF10B, TNFRSF1A, TNFRSF1B, TYRP1 (PMID 15816839)
- IL1A, TNF (PMID 28836394)
- PGR, TFF1 (PMID 11879974)

The compound results in increased activity of protein:
- ESR1 (PMID 18028983)
- ESRRG (PMID 31127318)
- NR1I3 (PMID 28927721)

The compound results in increased expression of mRNA:
- ADORA2B, RPL24 (PMID 10571726)

The compound binds to protein:
- ESR1 (PMID 12598185)
- ESR2 (PMID 31836225)

The compound results in decreased expression of protein:
- FAS (PMID 15816839)

Interactions in context:
- the compound inhibits the reaction [[6-fluorotestosterone co-treated with Norgestrel] binds to and results in increased activity of AR protein] (PMID 33049310)
- the compound binds to and results in increased activity of ESR1 protein (PMID 33049310)
- the compound binds to and results in increased activity of ESR2 protein (PMID 33049310)
- Acetylcysteine inhibits the reaction [the compound results in increased expression of IL1A protein] (PMID 28836394)
- Acetylcysteine promotes the reaction [PIK3R1 protein modified form inhibits the reaction [the compound results in increased expression of IL1A protein]] (PMID 28836394)
- PIK3R1 protein modified form inhibits the reaction [the compound results in increased expression of IL1A protein] (PMID 28836394)
- the compound binds to and results in increased activity of NR1I2 protein (PMID 33049310)
- the compound binds to and results in decreased activity of NR1I3 protein alternative form (PMID 20869355)
- Acetylcysteine promotes the reaction [PIK3R1 protein modified form inhibits the reaction [the compound results in increased abundance of Reactive Oxygen Species]] (PMID 28836394)
- Acetylcysteine promotes the reaction [PIK3R1 protein modified form inhibits the reaction [the compound results in increased expression of TNF protein]] (PMID 28836394)
- PIK3R1 protein modified form inhibits the reaction [the compound results in increased abundance of Reactive Oxygen Species] (PMID 28836394)
- PIK3R1 protein modified form inhibits the reaction [the compound results in increased expression of TNF protein] (PMID 28836394)
- Acetylcysteine inhibits the reaction [the compound results in increased expression of TNF protein] (PMID 28836394)

Effects on cell and tissue processes:
- Acetylcysteine inhibits the reaction [the compound results in increased negative regulation of cell population proliferation], in Keratinocytes, Cells, Cultured (PMID 28836394)
- Acetylcysteine promotes the reaction [PIK3R1 protein modified form inhibits the reaction [the compound results in increased negative regulation of cell population proliferation]], in Keratinocytes, Cells, Cultured (PMID 28836394)
- the compound results in increased negative regulation of cell population proliferation, in Keratinocytes, Cells, Cultured (PMID 28836394)
- PIK3R1 protein modified form inhibits the reaction [the compound results in increased negative regulation of cell population proliferation], in Keratinocytes, Cells, Cultured (PMID 28836394)
- Acetylcysteine inhibits the reaction [the compound results in increased negative regulation of protein import into nucleus], in Keratinocytes, Cells, Cultured (PMID 28836394)
- Acetylcysteine inhibits the reaction [[the compound results in increased negative regulation of protein import into nucleus] which affects the localization of NFE2L2 protein], in Keratinocytes, Cells, Cultured (PMID 28836394)
- Acetylcysteine promotes the reaction [PIK3R1 protein modified form inhibits the reaction [the compound results in increased negative regulation of protein import into nucleus]], in Keratinocytes, Cells, Cultured (PMID 28836394)
- Acetylcysteine promotes the reaction [PIK3R1 protein modified form inhibits the reaction [[the compound results in increased negative regulation of protein import into nucleus] which affects the localization of NFE2L2 protein]], in Keratinocytes, Cells, Cultured (PMID 28836394)
- the compound results in increased negative regulation of protein import into nucleus, in Keratinocytes, Cells, Cultured (PMID 28836394)
- [the compound results in increased negative regulation of protein import into nucleus] which affects the localization of NFE2L2 protein, in Keratinocytes, Cells, Cultured (PMID 28836394)
- PIK3R1 protein modified form inhibits the reaction [the compound results in increased negative regulation of protein import into nucleus], in Keratinocytes, Cells, Cultured (PMID 28836394)
- PIK3R1 protein modified form inhibits the reaction [[the compound results in increased negative regulation of protein import into nucleus] which affects the localization of NFE2L2 protein], in Keratinocytes, Cells, Cultured (PMID 28836394)
- the compound results in increased positive regulation of apoptotic process, in Keratinocytes, Cells, Cultured (PMID 28836394)
- PIK3R1 protein modified form inhibits the reaction [the compound results in increased positive regulation of apoptotic process], in Keratinocytes, Cells, Cultured (PMID 28836394)
- Acetylcysteine inhibits the reaction [the compound results in increased positive regulation of reactive oxygen species biosynthetic process], in Keratinocytes, Cells, Cultured (PMID 28836394)
- the compound results in increased positive regulation of reactive oxygen species biosynthetic process, in Keratinocytes, Cells, Cultured (PMID 28836394)

Compound: butylphen (MeSH C006862)
